Lanosterol biosynthesis in Schizosaccharomyces pombe (strain 972 / ATCC 24843) (Fission yeast)

Class: Terpene metabolism

Sub-pathway: lanosterol from farnesyl diphosphate
Step 1 of 3: Squalene synthase, gene erg9, UniProt P36596, EC 2.5.1.21
  2 (2E,6E)-farnesyl diphosphate + NADPH + H(+) => squalene + 2 diphosphate + NADP(+) [RHEA:32295] PMID:8474436
  2 (2E,6E)-farnesyl diphosphate + NADH + H(+) => squalene + 2 diphosphate + NAD(+) [RHEA:32299] PMID:8474436
  Cofactors: Mg(2+)
  Location: Endoplasmic reticulum membrane; Single-pass membrane protein
  Function: Squalene synthase; part of the third module of ergosterol biosynthesis pathway that includes by the late steps of the pathway (PubMed:8474436). Erg9 produces squalene from 2 farnesyl pyrophosphate moieties (PubMed:8474436). The third module or late pathway involves the ergosterol synthesis itself through consecutive reactions that mainly occur in the endoplasmic reticulum (ER) membrane. Firstly, the squalene synthase erg9 catalyzes the condensation of 2 farnesyl pyrophosphate moieties to form squalene, which is the precursor of all steroids. Secondly, squalene is converted into lanosterol by the consecutive action of the squalene epoxidase erg1 and the lanosterol synthase erg7. The lanosterol 14-alpha-demethylase erg11/cyp1 catalyzes C14-demethylation of lanosterol to produce 4,4'-dimethyl cholesta-8,14,24-triene-3-beta-ol. In the next steps, a complex process involving various demethylation, reduction and desaturation reactions catalyzed by the C-14 reductase erg24 and the C-4 demethylation complex erg25-erg26-erg27 leads to the production of zymosterol. Erg28 likely functions in the C-4 demethylation complex reaction by tethering erg26 and Erg27 to the endoplasmic reticulum or to facilitate interaction between these proteins. Then, the sterol 24-C-methyltransferase erg6 catalyzes the methyl transfer from S-adenosyl-methionine to the C-24 of zymosterol to form fecosterol. The C-8 sterol isomerase erg2 catalyzes the reaction which results in unsaturation at C-7 in the B ring of sterols and thus converts fecosterol to episterol. The sterol-C5-desaturases erg31 and erg32 then catalyze the introduction of a C-5 double bond in the B ring to produce 5-dehydroepisterol. The C-22 sterol desaturase erg5 further converts 5-dehydroepisterol into ergosta-5,7,22,24(28)-tetraen-3beta-ol by forming the C-22(23) double bond in the sterol side chain. Finally, ergosta-5,7,22,24(28)-tetraen-3beta-ol is substrate of the C-24(28) sterol reductase erg4 to produce ergosterol (Probable) (PubMed:18310029). In the genus Schizosaccharomyces, a second route exists between lanosterol and fecosterol, via the methylation of lanosterol to eburicol by erg6, followed by C14-demethylation by erg11/cyp1 and C4-demethylation by the demethylation complex erg25-erg26-erg27 (Probable) (PubMed:8586261).
  Evidence for the pathway: experimental (PMID:8474436)
Step 2 of 3: Squalene epoxidase erg1, gene erg1, UniProt Q9C1W3, EC 1.14.14.17
  squalene + reduced [NADPH--hemoprotein reductase] + O2 => (S)-2,3-epoxysqualene + oxidized [NADPH--hemoprotein reductase] + H2O + H(+) [RHEA:25282] PMID:33223513
  Cofactors: FAD
  Regulation: Activity is blocked by the allylamine class antifungal terbinafine.
  Location: Microsome membrane; Multi-pass membrane protein. Endoplasmic reticulum membrane; Multi-pass membrane protein. Vacuole membrane; Multi-pass membrane protein
  Evidence for the pathway: experimental (PMID:33223513)
Step 3 of 3: Lanosterol synthase erg7, gene erg7, UniProt Q10231, EC 5.4.99.7
  (S)-2,3-epoxysqualene => lanosterol [RHEA:14621] PMID:8604986
  Location: Lipid droplet. Endoplasmic reticulum membrane; Peripheral membrane protein
  Function: Lanosterol synthase; part of the third module of ergosterol biosynthesis pathway that includes by the late steps of the pathway (PubMed:8604986). Erg7 catalyzes the cyclization of (S)-2,3 oxidosqualene to lanosterol, a reaction that forms the sterol core (By similarity). The third module or late pathway involves the ergosterol synthesis itself through consecutive reactions that mainly occur in the endoplasmic reticulum (ER) membrane. Firstly, the squalene synthase erg9 catalyzes the condensation of 2 farnesyl pyrophosphate moieties to form squalene, which is the precursor of all steroids. Secondly, squalene is converted into lanosterol by the consecutive action of the squalene epoxidase erg1 and the lanosterol synthase erg7. The lanosterol 14-alpha-demethylase erg11/cyp1 catalyzes C14-demethylation of lanosterol to produce 4,4'-dimethyl cholesta-8,14,24-triene-3-beta-ol. In the next steps, a complex process involving various demethylation, reduction and desaturation reactions catalyzed by the C-14 reductase erg24 and the C-4 demethylation complex erg25-erg26-erg27 leads to the production of zymosterol. Erg28 likely functions in the C-4 demethylation complex reaction by tethering erg26 and Erg27 to the endoplasmic reticulum or to facilitate interaction between these proteins. Then, the sterol 24-C-methyltransferase erg6 catalyzes the methyl transfer from S-adenosyl-methionine to the C-24 of zymosterol to form fecosterol. The C-8 sterol isomerase erg2 catalyzes the reaction which results in unsaturation at C-7 in the B ring of sterols and thus converts fecosterol to episterol. The sterol-C5-desaturases erg31 and erg32 then catalyze the introduction of a C-5 double bond in the B ring to produce 5-dehydroepisterol. The C-22 sterol desaturase erg5 further converts 5-dehydroepisterol into ergosta-5,7,22,24(28)-tetraen-3beta-ol by forming the C-22(23) double bond in the sterol side chain. Finally, ergosta-5,7,22,24(28)-tetraen-3beta-ol is substrate of the C-24(28) sterol reductase erg4 to produce ergosterol (Probable) (PubMed:18310029). In the genus Schizosaccharomyces, a second route exists between lanosterol and fecosterol, via the methylation of lanosterol to eburicol by erg6, followed by C14-demethylation by erg11/cyp1 and C4-demethylation by the demethylation complex erg25-erg26-erg27 (Probable) (PubMed:8586261).
  Evidence for the pathway: experimental (PMID:8604986)
